Regulator: GUCY1A3-B2
Type: complex
Organism: Homo sapiens
Identifier: SIGNOR-C139
Members: GUCY1B2, GUCY1A1

Targets:
- GUCY1A3-B2 (complex) up-regulates the quantity of 3',5'-cyclic GMP (small molecule) by chemical modification. PMID 10977868